iECW_1372: Glyoxylate Metabolism
Organism: Escherichia coli W
4 reactions and 4 genes.

1. Glycolate dehydrogenase (NADP) (GLYCLTDy), EC 1.1.1.79
   Glyoxylate + H+ + NADPH => Glycolate + NADP+  (cytosol)
   Genes: ghrA or ghrB
   Rhea 10995, 10994; KEGG R00465; MetaNetX MNXR100332

2. Glyoxalate carboligase (GLXCL), EC 4.1.1.47
   2 Glyoxylate + H+ => 2-Hydroxy-3-oxopropanoate + CO2  (cytosol)
   Genes: gcl
   Rhea 10138, 10139; KEGG R00013; MetaNetX MNXR100303

3. Glycerate kinase (GLYCK), EC 2.7.1.31
   ATP + (R)-Glycerate => 3-Phospho-D-glycerate + ADP + H+  (cytosol)
   Genes: glxK
   Rhea 23518, 23519; KEGG R01514; MetaNetX MNXR100328

4. Glycolate dehydrogenase (NAD) (GLYCLTDx), EC 1.1.1.79, 1.1.1.26, 1.1.1.29
   Glyoxylate + H+ + NADH => Glycolate + NAD+  (cytosol)
   Genes: ghrB or ghrA
   Rhea 18231, 18230; KEGG R00717; MetaNetX MNXR100331